Characterised fungal biosynthetic genes: subglutinols (FunBGCs)

Organism: Arthrinium sacchari Kumo-3

Genes, in cluster order
- dpasF: FAD-linked oxidoreductase DpasF

References: PMID 32286350